EC 2.1.1.323: (-)-pluviatolide 4-O-methyltransferase

Reaction catalysed:
- (-)-pluviatolide + S-adenosyl-L-methionine = (-)-bursehernin + S-adenosyl-L-homocysteine + H(+)
Comments:
- The enzyme, characterized from the plant Sinopodophyllum hexandrum, is involved in the biosynthetic pathway of podophyllotoxin, a non-alkaloid toxin lignan whose derivatives are important anticancer drugs.
Class: Transferases (EC 2.-.-.-) > Transferring one-carbon groups (EC 2.1.-.-) > Methyltransferases (EC 2.1.1.-)
Rhea reactions: (-)-pluviatolide + S-adenosyl-L-methionine = (-)-bursehernin + S-adenosyl-L-homocysteine + H(+) (RHEA:49036)
Pathways recorded on its proteins:
- Aromatic compound metabolism; phenylpropanoid biosynthesis (1)

Swiss-Prot proteins (1 in 1 organisms):
- Sinopodophyllum hexandrum (Himalayan may apple) (Podophyllum hexandrum): OMT3 (A0A0N9HMN6)
